Pathway figure: Signaling that promotes mesoderm invagination
Paper: The Physical Mechanisms of Drosophila Gastrulation: Mesoderm and Endoderm Invagination. Adam C. Martin. Genetics. 2020 Mar;214(3):543-560. PMC7054018, F2
Text mining of the figure suggests these Drosophila melanogaster genes: T48, fog, cta, rho

Caption: Signaling that promotes mesoderm invagination. (A) Pathway for Spätzle activation and Dorsal nuclear translocation. Spätzle is produced in an inactive proform and is cleaved by a serine protease (Easter) that is activated within the Pipe domain. Binding of cleaved Spätzle to Toll releases the inhibiting prodomain. Active Spätzle bound to its prodomain is free to diffuse. Prodomain is generated preferentially outside the Pipe domain leading to diffusive flux of Spätzle toward the ventral midline. (B) Genetic pathway for cytoskeletal activation in the Drosophila mesoderm. Domain organization of DRhoGEF2 protein is shown, see text for description.
